MNXR162472: Re2675C2

Reaction: Ceramide (homo sapiens) + NADP(+) + 2 H2O = Dihydroceramide (homo sapiens) + O2 + NADPH
Not balanced or not checked.

The same reaction in each source database:
- BiGG RE2675C2 (Re2675C2): 2 H2O H2O + Nicotinamide adenine dinucleotide phosphate + Ceramide (homo sapiens) = H+ + Nicotinamide adenine dinucleotide phosphate - reduced + O2 O2 + Dihydroceramide (homo sapiens)
